Pathway figure: Molecular pathways in the fat body and prothoracic gland
Paper: Body size regulation by maturation steroid hormones: a Drosophila perspective. Seogang Hyun. Front Zool. 2018;15:44. PMC6247710, Fig. 1
Text mining of the figure suggests these Drosophila melanogaster genes: pg, Ptth, slif, InR, mTor, wts, ush, yki, foxo, mir-8, Myc, EcR

Caption: The outline of the molecular pathways in the fat body and prothoracic gland (PG) implicated in ecdysone-mediated body growth and size determination. In the fat body, amino acids (AAs) transported via the Slimfast (Slif) transporter stimulate the activity of target of rapamycin (TOR) signaling. Drosophila insulin-like peptides (dILPs) bind to and activate the insulin receptor (InR), thereby increasing the activity of the insulin/insulin-like growth factor signaling (IIS) pathway. Activation of the ecdysone receptor (EcR) by ecdysone binding inhibits the expression of miR-8, thereby activating the expression of U-shaped (Ush), an inhibitor of IIS. Activated EcR also represses Myc, activated by TOR signaling. Through these pathways, ecdysone suppresses IIS/TOR activity, thereby attenuating the rate of body growth. In the PG, activated IIS suppresses bantam, a repressor of the expression of ecdysone biosynthetic genes. FOXO, which is suppressed by IIS, binds to ultraspiracle (Usp) thereby inhibiting the expression ecdysone biosynthetic genes. PTTH peptides released from the axon terminals of PTTH-expressing neurons acts on Torso, the PTTH receptor, which activates MAPK signaling cascades, thereby activating ecdysone generation. Activated InR or Torso also stimulates Warts (Wts), which in turn represses the activity of bantam and Yorki (Yki), thereby controlling ecdysone synthesis. TOR signaling activated by a protein-rich diet promotes ecdysone generation. Torso is also expressed in the fat body, stimulating IIS/TOR. The ligands acting on Torso in the fat body are currently unknown
